Automatic matches of the figure's words to Homo sapiens gene names (unchecked): ADH5

Caption: Model to explain the relationship between ethylene and NO, and between ethylene and GSNOR (GSNO), in roots. In previous works, and also in this work (see Figure and Table ), it has been shown that ethylene, NO, and GSH increase in Fe-deficient roots of dicot plants (see section “Introduction”). Moreover, it has been shown that ethylene can influence NO accumulation in roots and vice versa (black arrows; ; ). In this work, it has been found that ethylene and GSNOR increase under low LODIS accumulation in roots (see Figure ). After that, a new model, complementary of the previous one, is proposed (blue arrows) suggesting mutual possible interactions among ethylene, GSNOR, GSH and NO: (1) ethylene can upregulate GSNOR (see Figure ); (2) GSNOR can decrease GSNO (); (3) Low GSNO can unblock ethylene synthesis since nitrosylation of SAM synthetase by GSNO can inhibit ethylene synthesis (; ; see section “Discussion”); (4) GSNO derives from NO and GSH (); (5) GSH can enhance ethylene production (). In green are components whose expression, activity and/or content is known to increase under Fe deficiency while in red are components whose content is known to decrease under Fe deficiency. GSH, glutathione; GSNO, S-nitrosoglutathione; GSNOR, GSNO reductase; ET, ethylene; NO, nitric oxide (→: promotion; : inhibition).
Paper: A Shoot Fe Signaling Pathway Requiring the OPT3 Transporter Controls GSNO Reductase and Ethylene in Arabidopsis thaliana Roots. María J. García, et al. Front Plant Sci. 2018;9:1325. PMC6142016, F13
Pathway figure: Model to explain the relationship between ethylene and NO, and between ethylene and GSNOR (GSNO), in roots
